ammonia monooxygenase
KEGG reaction R09519

Equation:
Ammonia + Reduced acceptor + Oxygen <=> Hydroxylamine + Acceptor + H2O

Compounds:
- H2O (C00001, H2O)
- Oxygen (C00007, O2)
- Ammonia (C00014, NH3)
- Acceptor (C00028)
- Reduced acceptor (C00030)
- Hydroxylamine (C00192, NH3O)

Substrate-product pairs:
- Ammonia / Hydroxylamine (RC02797)

Enzymes:
- ammonia monooxygenase (EC 1.14.99.39)

Cross-references:
- RHEA: 27344
